OMS1 (SGD:S000002724)
Organism: Saccharomyces cerevisiae S288C
Type: Gene Ontology causal activity model

Annotated activities:
- OMS1 has S-adenosylmethionine-dependent methyltransferase activity [PMID 9873020]
- OMS1 has no recorded biological process [GO_REF:0000015]
Other statements:
- OMS1 (located in mitochondrial envelope) [PMID 15355998]
- OMS1 (located in mitochondrion) [PMID 16823961]